Thymidine
Homo sapiens, Comparative Toxicogenomics Database, MeSH D013936

Thymidine results in increased expression of mRNA:
- ACTA2 (PMID 31170432)

Thymidine results in increased activity of protein:
- CASP3 (PMID 16419169)

Thymidine results in increased expression of protein:
- FASLG (PMID 16419169)

Interactions in context:
- 4-(5-benzo(1,3)dioxol-5-yl-4-pyridin-2-yl-1H-imidazol-2-yl)benzamide inhibits the reaction [Thymidine results in increased expression of ACTA2 mRNA] (PMID 31170432)
- Thymidine promotes the reaction [Methotrexate results in increased activity of ALPI protein] (PMID 16598758)
- Thymidine inhibits the reaction [Adenosine results in increased localization of BAX protein] (PMID 11570579)
- Thymidine inhibits the reaction [Adenosine results in increased activity of CASP3 protein] (PMID 11570579)
- Thymidine inhibits the reaction [Adenosine results in increased activity of CASP9 protein] (PMID 11570579)
- CSF1 protein results in increased uptake of Thymidine (PMID 8193360)
- [Thymidine co-treated with TYMP protein] results in increased secretion of CXCL8 protein (PMID 11103787)
- Thymine inhibits the reaction [[Thymidine co-treated with TYMP protein] results in increased secretion of CXCL8 protein] (PMID 11103787)
- EDN1 protein results in increased uptake of Thymidine (PMID 10100047)
- Thymidine inhibits the reaction [PIF1 protein inhibits the reaction [Gemcitabine results in increased expression of H2AX protein]] (PMID 37183367)
- [Thymidine co-treated with TYMP co-treated with Oxygen deficiency] results in increased expression of HIF1A protein (PMID 15841086)
- Acetylcysteine inhibits the reaction [[TYMP protein co-treated with Thymidine] results in increased expression of HMOX1 protein] (PMID 11103787)
- [Thymidine co-treated with TYMP protein] results in increased expression of HMOX1 protein (PMID 15841086)
- Thymine inhibits the reaction [[TYMP protein co-treated with Thymidine] results in increased expression of HMOX1 protein] (PMID 11103787)
- [TYMP protein co-treated with Thymidine] results in increased expression of HMOX1 protein (PMID 11103787)
- IGF1 protein results in decreased uptake of Thymidine (PMID 1332906)
- [Tetrachlorodibenzodioxin co-treated with Estradiol] inhibits the reaction [IGF1 protein results in increased uptake of Thymidine] (PMID 1332906)
- Tetrachlorodibenzodioxin inhibits the reaction [IGF1 protein results in decreased uptake of Thymidine] (PMID 1332906)
- [Thymidine co-treated with TYMP protein] results in increased expression of MMP1 protein (PMID 11103787)
- Thymine inhibits the reaction [[Thymidine co-treated with TYMP protein] results in increased expression of MMP1 protein] (PMID 11103787)
- [Thymidine co-treated with Hypoxanthine co-treated with 5,6,7,8-tetrahydrofolic acid] inhibits the reaction [Methotrexate results in decreased expression of MTR protein] (PMID 16598758)
- [Thymidine co-treated with Hypoxanthine] inhibits the reaction [Methotrexate results in decreased expression of MTR protein] (PMID 16598758)
- Thymidine inhibits the reaction [Adenosine results in decreased expression of MYC protein] (PMID 9808420)
- Thymidine inhibits the reaction [SLC28A1 protein results in increased uptake of Uridine] (PMID 9124315)
- TYMP protein results in increased phosphorylation of Thymidine (PMID 11103787)

Effects on cell and tissue processes:
- Thymidine affects apoptotic DNA fragmentation, in HL-60 Cells (PMID 7532927)
- Thymidine inhibits the reaction [Adenosine results in increased apoptotic DNA fragmentation], in HL-60 Cells (PMID 9808420)
- Thymidine inhibits the reaction [Thymidine results in increased apoptotic DNA fragmentation], in HL-60 Cells (PMID 1459209)
- Thymidine results in increased apoptotic DNA fragmentation, in HL-60 Cells (PMID 1459209)
- Thymidine affects apoptotic process, in HL-60 Cells (PMID 7532927)
- Thymidine inhibits the reaction [2-Methoxyestradiol results in increased apoptotic process], in Aorta, Myocytes, Smooth Muscle (PMID 16380515)
- Thymidine inhibits the reaction [Adenosine results in increased apoptotic process], in HL-60 Cells (PMID 11570579, 9808420)
- Thymidine inhibits the reaction [FAS affects apoptotic process], in Bone Marrow, Cell Line, Tumor (PMID 7579353)
- Thymidine inhibits the reaction [LCMT1 mutant form results in increased apoptotic process], in HeLa Cells (PMID 17724024)
- Thymidine inhibits the reaction [PIF1 protein inhibits the reaction [Gemcitabine results in increased apoptotic process]], in Pancreas, Cell Line, Tumor (PMID 37183367)
- Thymidine inhibits the reaction [PPP2R2A mutant form results in increased apoptotic process], in HeLa Cells (PMID 17724024)
- Thymidine inhibits the reaction [Stavudine results in increased apoptotic process], in Lymphocytes, Cell Line, Tumor (PMID 9007205)
- Thymidine results in increased apoptotic process, in Hep G2 Cells (PMID 16419169)
- Thymidine affects cell cycle, in Lymphocytes (PMID 424727)
- Thymidine affects cell cycle, in Cervix Uteri, Cell Line, Tumor (PMID 7107714)
- Thymidine results in decreased cell cycle, in HeLa Cells (PMID 8268847)
- Thymidine results in decreased cell cycle, in Bone Marrow, Cell Line, Tumor (PMID 7579353)
- [Adenosine co-treated with Thymidine] inhibits the reaction [[SLC46A1 protein results in increased susceptibility to Pemetrexed] which affects cell population proliferation], in CHO Cells (PMID 21879757)
- [Aminoimidazole Carboxamide co-treated with Thymidine] affects the reaction [[SLC46A1 protein results in increased susceptibility to Pemetrexed] which affects cell population proliferation], in CHO Cells (PMID 21879757)
- Thymidine affects cell population proliferation, in Colon, Cell Line, Tumor (PMID 2537495)
- Thymidine results in decreased cell population proliferation, in Breast, Cell Line, Tumor (PMID 8335084)
- Thymidine results in decreased cell population proliferation, in Bone Marrow, Cell Line, Tumor (PMID 7579353)
- Thymidine affects the reaction [Methotrexate results in decreased cellular metabolic process], in Breast, Cell Line, Tumor (PMID 34953855)
- Thymidine inhibits the reaction [PIF1 protein inhibits the reaction [Gemcitabine results in decreased cellular metabolic process]], in Pancreas, Cell Line, Tumor (PMID 37183367)
- Thymidine inhibits the reaction [Pyrimethamine results in decreased cellular metabolic process], in Breast, Cell Line, Tumor (PMID 34953855)
- [POLN protein results in increased DNA-templated DNA replication] promotes the reaction [Thymidine metabolite results in decreased DNA-templated DNA replication maintenance of fidelity] (PMID 27002924)
- [Thymidine results in increased negative regulation of mitotic cell cycle phase transition] which results in increased mitotic S phase, in A549 Cells (PMID 31170432)
- Thymidine results in increased negative regulation of mitotic cell cycle, in Melanocytes, Cell Line, Tumor (PMID 22484375)
- Thymidine results in increased negative regulation of mitotic cell cycle phase transition, in A549 Cells (PMID 31170432)
- Thymidine results in decreased positive regulation of cell population proliferation, in Melanocytes, Cell Line, Tumor (PMID 22484375)
- TERC gene mutant form inhibits the reaction [Thymidine results in increased positive regulation of telomere maintenance], in HEK293 Cells, Telomere (PMID 36959362)
- Thymidine results in increased positive regulation of telomere maintenance, in HEK293 Cells, Telomere (PMID 36959362)
- TK1 promotes the reaction [Thymidine results in increased positive regulation of telomere maintenance], in HEK293 Cells, Telomere (PMID 36959362)
- [Isoniazid affects pyrimidine nucleoside metabolic process] which results in increased abundance of Thymidine, in Hep G2 Cells (PMID 40015660)
- [Zoledronic Acid affects regulation of cellular metabolic process] which results in decreased abundance of Thymidine, in Kidney Tubules, Proximal, Epithelial Cells, Cell Line (PMID 28871336)
- [Thymidine co-treated with TYMP protein] results in increased response to oxidative stress, in Urinary Bladder, Cell Line, Tumor (PMID 11103787)
- TERC gene mutant form inhibits the reaction [Thymidine results in increased telomere formation via telomerase], in HEK293 Cells, Telomere (PMID 36959362)
- Thymidine results in increased telomere formation via telomerase, in HEK293 Cells, Telomere (PMID 36959362)
- TK1 promotes the reaction [Thymidine results in increased telomere formation via telomerase], in HEK293 Cells, Telomere (PMID 36959362)
- [[Plasticizers co-treated with Cosmetics co-treated with Flame Retardants co-treated with perfluorooctanoic acid co-treated with Phytoestrogens] affects thymidine metabolic process] which affects the abundance of Thymidine, in MCF-7 Cells (PMID 33325755)
